microRNA: hsa-miR-5698
Species: Homo sapiens
Database: miRTarBase
Content: experimentally tested microRNA to target interactions; genes are those of the organism named

Weak evidence from HITS-CLIP, PMID 19536157 (6):
MED7 MYORG SLFN12 SPECC1 STK35 TAOK1

Weak evidence from HITS-CLIP, PMID 21572407 (10):
ACTR5, ANKRD36, ST3GAL1, XPO5, FANCC, DNAJB13, RNF216, GPR155, MAFF, RRP36

Weak evidence from HITS-CLIP, PMID 22927820 (1):
- ACOT9 (acyl-CoA thioesterase 9)

Weak evidence from HITS-CLIP, PMID 23313552 (10):
- KIAA1143 (KIAA1143)
- TBXA2R (thromboxane A2 receptor)
- LYRM4 (LYR motif containing 4)
- KCNA7 (potassium voltage-gated channel subfamily A member 7)
- SETD1A (SET domain containing 1A, histone lysine methyltransferase)
- ITGA3 (integrin subunit alpha 3)
- CHST6 (carbohydrate sulfotransferase 6)
- C3orf62 (chromosome 3 open reading frame 62)
- SLC68A1 (solute carrier family 68 member 1)
- GNE (glucosamine (UDP-N-acetyl)-2-epimerase/N-acetylmannosamine kinase)

Weak evidence from HITS-CLIP, PMID 23706177 (2):
FLG2, SAR1A

Weak evidence from HITS-CLIP, PMID 23824327 (146):
AGAP9, RSRC1, HSD17B12, NFX1, SYNPO2L, VSIG1, WDR17, PROSER2, TDRD1, QPRT, P3H2, IYD, ZNF106, ZNF730, ZNF786, MPLKIP, POGLUT3, OPTN, TEP1, CLK4, UGGT1, HS3ST1, TSPAN14, AGMO, CEP89,
BMS1, CHDH, CNDP1, GDE1, CD40LG, TIAL1, TSHZ2, PTCD3, ALG1, KRABD2, RBL1, CCS, MYCBP, FMN1, CLPB, SEC23B, SIK2, TCF23, CCNF, RGS9BP, YIPF5, HOXD11, WWC1, NKPD1, PGBD4,
C3, MOGAT1, METTL27, ZYG11B, SLC60A2, ZNF573, DNPEP, GNB4, SLC16A10, PEX26, MSANTD4, TIGD6, ERGIC1, TLCD4, BROX, STXBP2, PLXDC2, ORAI2, LRCH3, IL2RA, ELK1, TAS2R5, SLC25A33, OLA1, KCMF1,
CENPM, ARHGEF5, GMEB1, PLEKHM3, HOXB5, FADS6, SGO1, PGBD5, TMEM250, GSTM3, INO80, NCBP3, SPIB, RPS6KA5, YME1L1, F2, TMEM40, MKLN1, LRIG2, GK5, ZNF841, MEAF6, ESYT2, SLC1A5, AKR7L,
CNKSR3, RNF170, MRPL17, COMMD9, SCO1, RSPH3, ALG14, MRI1, HEYL, ESF1, MAPK1, HACD4, FNBP1, MTAP, MCM8, RAB10, ZNF74, SLC16A5, ZNF281, MTO1, RNF19B, LRRC3C, TECPR1, LIN52, TMEM168,
VEZT, SMG1, UEVLD, IBA57, MAP4K2, ST3GAL2, OXA1L, GINM1, TCEANC2, ADCY2, RNF222, ARIH2OS, JPH2, LRAT, XKR4, BAMBI, KAT7, ZNF655, ATL3, SBNO1, RBM23

Weak evidence from HITS-CLIP, PMID 24906430 (11):
- LIMS1 (LIM zinc finger domain containing 1)
- ANG (angiogenin)
- HEBP2 (heme binding protein 2)
- SYAP1 (synapse associated protein 1)
- ABL2 (ABL proto-oncogene 2, non-receptor tyrosine kinase)
- RHBDL2 (rhomboid like 2)
- IDS (iduronate 2-sulfatase)
- SNX22 (sorting nexin 22)
- POM121L7P (POM121 transmembrane nucleoporin like 7 pseudogene)
- BTN3A2 (butyrophilin subfamily 3 member A2)
- ZFP14 (ZFP14 zinc finger protein)

Weak evidence from HITS-CLIP, PMID 27418678 (14):
PIGX TTLL12 SF3A1 TSPAN31 ZC3H15 CRPPA UBE2G2 ZBTB8A MAGT1 CALCOCO2 LUC7L PTPN2 KIF3B FAM9B

Weak evidence from HITS-CLIP, PMID 28735896 (1):
- ETV3 (ETS variant transcription factor 3)

Weak evidence from PAR-CLIP, PMID 20371350 (20):
ANKRD52 CC2D1B CDADC1 COL1A2 CRMP1 DCAF7 DIPK2B HNRNPAB IWS1 LINC02907 LPCAT3 PKNOX1 PRELP RAP1GAP2 RPP25 RUNX3 THRA VPS37D ZBTB7A ZNF562

Weak evidence from PAR-CLIP, PMID 21572407 (4):
AP1S1, ORMDL3, PPIC, TRIM44

Weak evidence from PAR-CLIP, PMID 22012620 (9):
- ABCF1 (ATP binding cassette subfamily F member 1)
- AR (androgen receptor)
- HSPA4L (heat shock protein family A (Hsp70) member 4 like)
- NAGK (N-acetylglucosamine kinase)
- PARVB (parvin beta)
- PHC1 (polyhomeotic homolog 1)
- SLC4A1 (solute carrier family 4 member 1 (Diego blood group))
- TIMM29 (translocase of inner mitochondrial membrane 29)
- YIPF4 (Yip1 domain family member 4)

Weak evidence from PAR-CLIP, PMID 22100165 (2):
WNT9B XPO6

Weak evidence from PAR-CLIP, PMID 22291592 (2):
- PRMT3 (protein arginine methyltransferase 3)
- PADI1 (peptidyl arginine deiminase 1)

Weak evidence from PAR-CLIP, PMID 23446348 (7):
DIRAS2, FBXO27, GDI1, GTF2F1, MAP7D1, MCAM, TOMM70

Weak evidence from PAR-CLIP, PMID 23592263 (150):
- ABCC6 (ATP binding cassette subfamily C member 6)
- ABL1 (ABL proto-oncogene 1, non-receptor tyrosine kinase)
- ACTB (actin beta)
- ADCY9 (adenylate cyclase 9)
- AFF2 (ALF transcription elongation factor 2)
- AGO2 (argonaute RISC catalytic component 2)
- AIP (AHR interacting HSP90 co-chaperone)
- ANK1 (ankyrin 1)
- ANKRD13B (ankyrin repeat domain 13B)
- ARIH1 (ariadne RBR E3 ubiquitin protein ligase 1)
- ATXN7L3 (ataxin 7 like 3)
- B3GALNT2 (beta-1,3-N-acetylgalactosaminyltransferase 2)
- BDNF-AS (BDNF antisense RNA)
- BRPF1 (bromodomain and PHD finger containing 1)
- BTG2 (BTG anti-proliferation factor 2)
- CALML3 (calmodulin like 3)
- CALR (calreticulin)
- CAMK2A (calcium/calmodulin dependent protein kinase II alpha)
- CCDC77 (coiled-coil domain containing 77)
- CCL22 (C-C motif chemokine ligand 22)
- CDKL1 (cyclin dependent kinase like 1)
- CITED4 (Cbp/p300 interacting transactivator with ED-rich tail 4)
- CLIP2 (CAP-Gly domain containing linker protein 2)
- CST9 (cystatin 9)
- CSTF2 (cleavage stimulation factor subunit 2)
- DDA1 (DET1 and DDB1 associated 1)
- DDX6 (DEAD-box helicase 6)
- DLGAP3 (DLG associated protein 3)
- DTX2 (deltex E3 ubiquitin ligase 2)
- DUSP7 (dual specificity phosphatase 7)
- DYRK2 (dual specificity tyrosine phosphorylation regulated kinase 2)
- EFNA3 (ephrin A3)
- EMID1 (EMI domain containing 1)
- ERC1 (ELKS/RAB6-interacting/CAST family member 1)
- FBXO40 (F-box protein 40)
- FGFR4 (fibroblast growth factor receptor 4)
- FHL2 (four and a half LIM domains 2)
- FN3K (fructosamine 3 kinase)
- FOSL1 (FOS like 1, AP-1 transcription factor subunit)
- GATA6 (GATA binding protein 6)
- GATAD2A (GATA zinc finger domain containing 2A)
- GDF5-AS1 (GDF5 antisense RNA 1)
- GP5 (glycoprotein V platelet)
- GRINA (glutamate ionotropic receptor NMDA type subunit associated protein 1)
- GRWD1 (glutamate rich WD repeat containing 1)
- HACD2 (3-hydroxyacyl-CoA dehydratase 2)
- HACE1 (HECT domain and ankyrin repeat containing E3 ubiquitin protein ligase 1)
- HAND2 (heart and neural crest derivatives expressed 2)
- HHIP (hedgehog interacting protein)
- IGF1R (insulin like growth factor 1 receptor)
- ILK (integrin linked kinase)
- IRX2-DT (IRX2 divergent transcript)
- KBTBD3 (kelch repeat and BTB domain containing 3)
- KHSRP (KH-type splicing regulatory protein)
- KLHL28 (kelch like family member 28)
- LDOC1 (LDOC1 regulator of NFKB signaling)
- LINGO3 (leucine rich repeat and Ig domain containing 3)
- LNPK (lunapark, ER junction formation factor)
- LRP3 (LDL receptor related protein 3)
- LRRC45 (leucine rich repeat containing 45)
- LRRC58 (leucine rich repeat containing 58)
- MAT1A (methionine adenosyltransferase 1A)
- MEN1 (menin 1)
- METTL6 (methyltransferase 6, tRNA N3-cytidine)
- MEX3A (mex-3 RNA binding family member A)
- MGAT5B (alpha-1,6-mannosylglycoprotein 6-beta-N-acetylglucosaminyltransferase B)
- MRE11 (MRE11 double strand break repair nuclease)
- MTHFR (methylenetetrahydrofolate reductase)
- MYL12A (myosin light chain 12A)
- NACC1 (nucleus accumbens associated 1)
- NDOR1 (NADPH dependent diflavin oxidoreductase 1)
- NDUFA5 (NADH:ubiquinone oxidoreductase subunit A5)
- NEUROD2 (neuronal differentiation 2)
- NFASC (neurofascin)
- NHERF2 (NHERF family PDZ scaffold protein 2)
- NKAPD1 (NKAP domain containing 1)
- NLGN2 (neuroligin 2)
- NRGN (neurogranin)
- NXN (nucleoredoxin)
- ONECUT3 (one cut homeobox 3)
- OR2C3 (olfactory receptor family 2 subfamily C member 3)
- OSBPL10 (oxysterol binding protein like 10)
- PARS2 (prolyl-tRNA synthetase 2, mitochondrial)
- PEDS1 (plasmanylethanolamine desaturase 1)
- PEDS1-UBE2V1 (PEDS1-UBE2V1 readthrough)
- PGPEP1 (pyroglutamyl-peptidase I)
- PIEZO1 (piezo type mechanosensitive ion channel component 1 (Er blood group))
- PIGO (phosphatidylinositol glycan anchor biosynthesis class O)
- PIN1 (peptidylprolyl cis/trans isomerase, NIMA-interacting 1)
- PISD (phosphatidylserine decarboxylase)
- PKM (pyruvate kinase M1/2)
- PKNOX2 (PBX/knotted 1 homeobox 2)
- PLEKHA3 (pleckstrin homology domain containing A3)
- PNPLA6 (patatin like domain 6, lysophospholipase)
- POC1A (POC1 centriolar protein A)
- POLD3 (DNA polymerase delta 3, accessory subunit)
- POTEG (POTE ankyrin domain family member G)
- POTEM (POTE ankyrin domain family member M)
- PPFIA3 (PPFI scaffold protein A3)
- PRP4K (pre-mRNA processing factor kinase PRP4K)
- PRRC2A (proline rich coiled-coil 2A)
- PRRC2B (proline rich coiled-coil 2B)
- PRRT2 (proline rich transmembrane protein 2)
- PRX (periaxin)
- PSME3 (proteasome activator subunit 3)
- PTPRF (protein tyrosine phosphatase receptor type F)
- QSOX2 (quiescin sulfhydryl oxidase 2)
- RAB15 (RAB15, member RAS oncogene family)
- RGP1 (RGP1 partner of RAB6A GEF complex)
- RICTOR (RPTOR independent companion of MTOR complex 2)
- RNF157 (ring finger protein 157)
- RPRD2 (regulation of nuclear pre-mRNA domain containing 2)
- RPRM (reprimo, TP53 dependent G2 arrest mediator homolog)
- RPS6KA4 (ribosomal protein S6 kinase A4)
- RREB1 (ras responsive element binding protein 1)
- RTBDN (retbindin)
- SACK1H (scaffolding CK1 anchoring protein H)
- SALL2 (spalt like transcription factor 2)
- SCARF2 (scavenger receptor class F member 2)
- SERBP1 (SERPINE1 mRNA binding protein 1)
- SF3B3 (splicing factor 3b subunit 3)
- SIX3 (SIX homeobox 3)
- SLC26A9 (solute carrier family 26 member 9)
- SLC35H1 (solute carrier family 35 member H1)
- SLC47A1 (solute carrier family 47 member 1)
- SLC48A1 (solute carrier family 48 member 1)
- SLC4A2 (solute carrier family 4 member 2)
- SNX19 (sorting nexin 19)
- SORCS2 (sortilin related VPS10 domain containing receptor 2)
- SPATA6 (spermatogenesis associated 6)
- STK11 (serine/threonine kinase 11)
- STK38 (serine/threonine kinase 38)
- STMN3 (stathmin 3)
- STOML3 (stomatin like 3)
- SUMO1 (small ubiquitin like modifier 1)
- SUV39H1 (SUV39H1 histone lysine methyltransferase)
- TARDBP (TAR DNA binding protein)
- TFAP2B (transcription factor AP-2 beta)
- THSD4 (thrombospondin type 1 domain containing 4)
- TIGD5 (tigger transposable element derived 5)
- TNFSF14 (TNF superfamily member 14)
- TOR2A (torsin family 2 member A)
- TSPYL4 (TSPY like 4)
- UBE2N (ubiquitin conjugating enzyme E2 N)
- UBE2V1 (ubiquitin conjugating enzyme E2 V1)
- UBE4B (ubiquitination factor E4B)
- USP22 (ubiquitin specific peptidase 22)
- WAC (WW domain containing adaptor with coiled-coil)
- WEE1 (WEE1 G2 checkpoint kinase)
- WSB1 (WD repeat and SOCS box containing 1)

Weak evidence from PAR-CLIP, PMID 24398324 (7):
CCDC50, CREB3L2, PCGF3, PHLDA3, RAB11FIP4, UTP4, ZNF485

Weak evidence from PAR-CLIP, PMID 26701625 (50):
ADGRL1, AMOTL1, AP2M1, ARL2, ARPP19, ATPAF1, CASTOR2, CBX6, CELF1, CNOT12, CPSF7, E2F4, ECE1, EIF4G1, FBRS, FKBP8, FOXO6, HOXC8, HSP90AB1, HSPG2, KCNH2, KMT2D, LARP1, MAP2K7, MAPK8IP3,
MYH14, NGFR, PLEKHM1, PPP1R9B, PSAP, PTPA, R3HDM4, SCAMP2, SENP2, SETD5, SFN, SLC2A4RG, SLC7A5, SMTN, SRF, STK4, SUSD6, SZRD1, TGFBR3L, TMEM54, TRAPPC10, UBE2Z, UBL5, UBTF, ZFP36

Weak evidence from PAR-CLIP, PMID 27292025 (44):
AK3, AKAP5, ALOX5AP, BORCS7, CCSER2, CISD2, DBT, DOCK11, EEF2K, EMC3, FFAR1, GALNT6, GPSM2, HEATR5A, KLHL7, KRI1, LYN, MGAT1, MIMS2, MLXIP, MNT, MOGAT3, MPRIP, MRPS23, MSRB1,
NUDT3, OTUD4, PGCKA1, PHB2, PIK3R2, POLD4, RACGAP1, SEC14L4, SIGLEC6, TFDP2, TLN1, TMEM184B, TRIP13, TUBD1, UROS, VWC2, ZNF154, ZNF226, ZNF347
